[ClbG aminomalonyltransferase]-aminomalonyl-L-serine (cpd45362) in ModelSEED biochemistry

formula C6H8N2O5R2, charge 0; SMILES *[NH2+][C@@H](COC(=O)[C@@H](N)C(=O)[O-])C(*)=O

MetaCyc Aminomalonyl-ClbG

Formed in:
- apo-ACP + aminomalonyl-[L-seryl-carrier protein ClbE] <=> [ClbG aminomalonyltransferase]-aminomalonyl-L-serine + a holo-[L-seryl-carrier protein ClbE] (rxn57473)
Consumed in:
- [ClbG aminomalonyltransferase]-aminomalonyl-L-serine + a holo [ClbK polyketide synthase] <=> apo-ACP (rxn57361)
- [ClbG aminomalonyltransferase]-aminomalonyl-L-serine + a holo [ClbO polyketide synthase] <=> apo-ACP (rxn57582)